CCS (Homo sapiens): relations recorded in Comparative Toxicogenomics Database
Pathway Commons computed the links between genes from records about chemicals. Many just mean that two genes share a chemical or a treatment in the cited papers.

CCS controls expression of VEGFA [PMID 17339407, 22619252].
CCS has its expression controlled by CP [PMID 17683925]; PPARA [PMID 19710929].
CCS has its state changed by ATOX1 [PMID 15736924, 21722094, 25673218, 32278528]; ATP7A [PMID 11350187, 14985339, 15467011, 15736924, 15923132, 21336677 and 7 more]; ATP7B [PMID 15736924, 16549536, 21722094, 24368744, 24522273, 25673218 and 1 more]; CA1 [PMID 15736924, 23720494]; CLDN3 [PMID 15736924, 21722094, 23053666, 25673218]; CLDN4 [PMID 15736924, 21722094, 23053666, 25673218]; EGF [PMID 1502195, 15736924]; HSPA1B [PMID 15736924, 16513158]; IFNA1 [PMID 15736924, 16005709]; IFNA13 [PMID 15736924, 16005709]; IFNG [PMID 15736924, 19306086]; IL1A [PMID 1502195, 9278552, 15736924]; IL1B [PMID 1502195, 15736924]; IL6 [PMID 15736924, 16513158, 20471814, 21333594]; LEP [PMID 10965932, 15736924]; MCOLN1 [PMID 15736924, 20864526]; MIR182 [PMID 15736924, 22045813]; MIR183 [PMID 15736924, 22045813]; MIR96 [PMID 15736924, 22045813]; MTHFR [PMID 15736924, 21722094, 24583748, 25673218]; NBDY [PMID 15736924, 23720494]; NGB [PMID 15736924, 19154338]; OGA; PPCDC [PMID 15736924, 23720494]; PSEN1 [PMID 15736924, 21239495].
CCS has its state changed by SCO1 [PMID 15736924, 21563821, 21722094, 25673218]; SCO2 [PMID 15736924, 21563821, 21722094, 23345593, 25673218]; SELENBP1 [PMID 15736924, 21722094, 23720494, 25673218]; SLC11A2 [PMID 15736924, 19306086]; SLC30A1 [PMID 15736924, 18615482]; SLC30A2 [PMID 15736924, 17065149, 17126599, 17349999, 19494234, 19496757]; SLC30A3 [PMID 15736924, 17349999]; SLC30A5 [PMID 15736924, 17234632]; SLC30A8 [PMID 15736924, 16984975]; SLC31A1 [PMID 15736924, 21722094, 25594011, 25673218, 32278528]; SLC31A2 [PMID 15736924, 21722094, 24522273, 25673218]; SLC39A1 [PMID 11301334, 12888280, 14525987, 15322118, 15736924, 17126599 and 1 more]; SLC39A4 [PMID 12801924, 14709598, 15322118, 15736924, 17126599, 17202136]; SLC39A6 [PMID 12839489, 15736924, 17126599, 18272141]; SLC39A8 [PMID 15736924, 18390834]; SMIM1 [PMID 15736924, 21722094, 23720494, 25673218]; TNF [PMID 7532385, 15736924, 16513158, 19306086]; TRPM7 [PMID 15736924, 30770447]; TRPV5 [PMID 15736924, 23968883]; TRPV6 [PMID 15736924, 21146870].
CCS is affected by 2,3,2-tetramine [PMID 12832419]; CGP 52608 [PMID 28238834]; Copper [PMID 12832419, 16627626, 19815072, 20164366, 21784888, 22190021 and 1 more]; Nicotine [PMID 16627626]; Vitamin E [PMID 19244175]; Zinc deficiency; acrolein [PMID 32845096]; acrylamide [PMID 32763439]; bisphenol A [PMID 37567409]; cadmium atom [PMID 35301059]; cadmium dichloride [PMID 24527689]; cerium trichloride [PMID 28954213]; cisplatin [PMID 24865317, 27392435]; copper(I) sulfide [PMID 24343031]; copper(II) chloride [PMID 16531609]; copper(II) sulfate [PMID 12832419, 17683925, 19549813]; enzyme inhibitor [PMID 23301498]; ethanol [PMID 23378141]; etoposide [PMID 21527772]; folic acid [PMID 23378141]; hesperetin; hydrogen peroxide [PMID 20044591]; ivermectin [PMID 32959892]; methyl methanesulfonate [PMID 23649840]; obeticholic acid [PMID 27939613].
CCS is affected by oxaliplatin [PMID 16773204]; ozone [PMID 32845096]; paracetamol [PMID 21420995]; pirinixic acid [PMID 19710929]; testosterone enanthate [PMID 17440010]; tetraethylenepentamine [PMID 24343031]; tetrathiomolybdate(2-) [PMID 37290678]; trichostatin A [PMID 28542535]; valproic acid [PMID 25064622, 25979313, 29154799].
CCS is in a complex with BACE1; RORA.